Klk1b4
Organism: Mus musculus
Protein name: Kallikrein 1-related peptidase-like b4

Receptors in cell-cell communication lists:
- Ngfr (Tumor necrosis factor receptor superfamily member 16): listed by CellChatDB v2, OmniPath ligrecextra; NGF signalling; secreted signaling; KEGG: mmu04060
- Epor (Erythropoietin receptor): listed by OmniPath ligrecextra; PMID 10374881
- Ntrk1 (High affinity nerve growth factor receptor): listed by CellChatDB v2; NT signalling; secreted signaling; PMID 27908981